UNC13A: pathway-derived functional interactions
Reactome functional interaction network. Organism: Homo sapiens.

UNC13A is acted on by [expression control] FOXA1, FOXA2.